MNXR201864: reaction in the MetaNetX namespace

Reaction: sulfate [side 1] + sulfite [side 2] = sulfate [side 2] + sulfite [side 1]
Mass and charge balanced. Transport between compartments.
Compounds:
- sulfate (MNXM58; chebi:16189), O4S, charge -2, SMILES O=S(=O)([O-])[O-]
- sulfite (MNXM726339; chebi:17359), O3S, charge -2, SMILES O=S([O-])[O-]

The same reaction in each source database:
- Rhea 73207: sulfite(in) + sulfate(out) = sulfite(out) + sulfate(in)
